Signaling by Glutamate (part 1 of 2)
Organism: Homo sapiens
Source: CellPhoneDB v5

Ligand -> receptor pairs (+ joins subunits):
Glutamate (made or released through SLC17A6+GLS2) -> GRIK1+GRIK4 (ligand-receptor)
Glutamate (made or released through SLC17A6+GLS2) -> GRIK1+GRIK5 (ligand-receptor)
Glutamate (made or released through SLC17A6+GLS2) -> GRIK2+GRIK4 (ligand-receptor)
Glutamate (made or released through SLC17A6+GLS2) -> GRIK2+GRIK5 (ligand-receptor)
Glutamate (made or released through SLC17A6+GLS2) -> GRIK3+GRIK4 (ligand-receptor)
Glutamate (made or released through SLC17A6+GLS2) -> GRIK3+GRIK5 (ligand-receptor)
Glutamate (made or released through SLC17A6+GLS2) -> GRIN1+GRIN2A (ligand-receptor)
Glutamate (made or released through SLC17A6+GLS2) -> GRIN1+GRIN2B (ligand-receptor)
Glutamate (made or released through SLC17A6+GLS2) -> GRIN1+GRIN2C (ligand-receptor)
Glutamate (made or released through SLC17A6+GLS2) -> GRIN1+GRIN2D (ligand-receptor)
Glutamate (made or released through SLC17A6+GLS2) -> GRM8 (ligand-receptor)
Glutamate (made or released through SLC17A6+GLS2) -> GRM6 (ligand-receptor)
Glutamate (made or released through SLC17A6+GLS2) -> GRIK1 (ligand-receptor)
Glutamate (made or released through SLC17A6+GLS2) -> GRM5 (ligand-receptor)
Glutamate (made or released through SLC17A6+GLS2) -> GRIA1 (ligand-receptor)
Glutamate (made or released through SLC17A6+GLS2) -> GRIA2 (ligand-receptor)
Glutamate (made or released through SLC17A6+GLS2) -> GRIA3 (ligand-receptor)
Glutamate (made or released through SLC17A6+GLS2) -> GRIA4 (ligand-receptor)
Glutamate (made or released through SLC17A6+GLS2) -> GRIK2 (ligand-receptor)
Glutamate (made or released through SLC17A6+GLS2) -> GRIK3 (ligand-receptor)
Glutamate (made or released through SLC17A6+GLS2) -> GRM1 (ligand-receptor)
Glutamate (made or released through SLC17A6+GLS2) -> GRM2 (ligand-receptor)
Glutamate (made or released through SLC17A6+GLS2) -> GRM7 (ligand-receptor)
Glutamate (made or released through SLC17A6+GLS2) -> GRM3 (ligand-receptor)
Glutamate (made or released through SLC17A6+GLS2) -> GRM4 (ligand-receptor)
Glutamate (made or released through SLC17A7+GLS2) -> GRIK1+GRIK4 (ligand-receptor)
Glutamate (made or released through SLC17A7+GLS2) -> GRIK1+GRIK5 (ligand-receptor)
Glutamate (made or released through SLC17A7+GLS2) -> GRIK2+GRIK4 (ligand-receptor)
Glutamate (made or released through SLC17A7+GLS2) -> GRIK2+GRIK5 (ligand-receptor)
Glutamate (made or released through SLC17A7+GLS2) -> GRIK3+GRIK4 (ligand-receptor)
Glutamate (made or released through SLC17A7+GLS2) -> GRIK3+GRIK5 (ligand-receptor)
Glutamate (made or released through SLC17A7+GLS2) -> GRIN1+GRIN2A (ligand-receptor)
Glutamate (made or released through SLC17A7+GLS2) -> GRIN1+GRIN2B (ligand-receptor)
Glutamate (made or released through SLC17A7+GLS2) -> GRIN1+GRIN2C (ligand-receptor)
Glutamate (made or released through SLC17A7+GLS2) -> GRIN1+GRIN2D (ligand-receptor)
Glutamate (made or released through SLC17A7+GLS2) -> GRM8 (ligand-receptor)
Glutamate (made or released through SLC17A7+GLS2) -> GRM6 (ligand-receptor)
Glutamate (made or released through SLC17A7+GLS2) -> GRIK1 (ligand-receptor)
Glutamate (made or released through SLC17A7+GLS2) -> GRM5 (ligand-receptor)
Glutamate (made or released through SLC17A7+GLS2) -> GRIA1 (ligand-receptor)
Glutamate (made or released through SLC17A7+GLS2) -> GRIA2 (ligand-receptor)
Glutamate (made or released through SLC17A7+GLS2) -> GRIA3 (ligand-receptor)
Glutamate (made or released through SLC17A7+GLS2) -> GRIA4 (ligand-receptor)
Glutamate (made or released through SLC17A7+GLS2) -> GRIK2 (ligand-receptor)
Glutamate (made or released through SLC17A7+GLS2) -> GRIK3 (ligand-receptor)
Glutamate (made or released through SLC17A7+GLS2) -> GRM1 (ligand-receptor)
Glutamate (made or released through SLC17A7+GLS2) -> GRM2 (ligand-receptor)
Glutamate (made or released through SLC17A7+GLS2) -> GRM7 (ligand-receptor)
Glutamate (made or released through SLC17A7+GLS2) -> GRM3 (ligand-receptor)
Glutamate (made or released through SLC17A7+GLS2) -> GRM4 (ligand-receptor)
Glutamate (made or released through SLC17A8+GLS2) -> GRIK1+GRIK4 (ligand-receptor)
Glutamate (made or released through SLC17A8+GLS2) -> GRIK1+GRIK5 (ligand-receptor)
Glutamate (made or released through SLC17A8+GLS2) -> GRIK2+GRIK4 (ligand-receptor)
Glutamate (made or released through SLC17A8+GLS2) -> GRIK2+GRIK5 (ligand-receptor)
Glutamate (made or released through SLC17A8+GLS2) -> GRIK3+GRIK4 (ligand-receptor)
Glutamate (made or released through SLC17A8+GLS2) -> GRIK3+GRIK5 (ligand-receptor)
Glutamate (made or released through SLC17A8+GLS2) -> GRIN1+GRIN2A (ligand-receptor)
Glutamate (made or released through SLC17A8+GLS2) -> GRIN1+GRIN2B (ligand-receptor)
Glutamate (made or released through SLC17A8+GLS2) -> GRIN1+GRIN2C (ligand-receptor)
Glutamate (made or released through SLC17A8+GLS2) -> GRIN1+GRIN2D (ligand-receptor)
Glutamate (made or released through SLC17A8+GLS2) -> GRM8 (ligand-receptor)
Glutamate (made or released through SLC17A8+GLS2) -> GRM6 (ligand-receptor)
Glutamate (made or released through SLC17A8+GLS2) -> GRIK1 (ligand-receptor)
Glutamate (made or released through SLC17A8+GLS2) -> GRM5 (ligand-receptor)
Glutamate (made or released through SLC17A8+GLS2) -> GRIA1 (ligand-receptor)
Glutamate (made or released through SLC17A8+GLS2) -> GRIA2 (ligand-receptor)
Glutamate (made or released through SLC17A8+GLS2) -> GRIA3 (ligand-receptor)
Glutamate (made or released through SLC17A8+GLS2) -> GRIA4 (ligand-receptor)
Glutamate (made or released through SLC17A8+GLS2) -> GRIK2 (ligand-receptor)
Glutamate (made or released through SLC17A8+GLS2) -> GRIK3 (ligand-receptor)
Glutamate (made or released through SLC17A8+GLS2) -> GRM1 (ligand-receptor)
Glutamate (made or released through SLC17A8+GLS2) -> GRM2 (ligand-receptor)
Glutamate (made or released through SLC17A8+GLS2) -> GRM7 (ligand-receptor)
Glutamate (made or released through SLC17A8+GLS2) -> GRM3 (ligand-receptor)
Glutamate (made or released through SLC17A8+GLS2) -> GRM4 (ligand-receptor)
Glutamate (made or released through SLC1A1+GLS2) -> GRIK1+GRIK4 (ligand-receptor)
Glutamate (made or released through SLC1A1+GLS2) -> GRIK1+GRIK5 (ligand-receptor)
Glutamate (made or released through SLC1A1+GLS2) -> GRIK2+GRIK4 (ligand-receptor)
Glutamate (made or released through SLC1A1+GLS2) -> GRIK2+GRIK5 (ligand-receptor)
Glutamate (made or released through SLC1A1+GLS2) -> GRIK3+GRIK4 (ligand-receptor)
Glutamate (made or released through SLC1A1+GLS2) -> GRIK3+GRIK5 (ligand-receptor)
Glutamate (made or released through SLC1A1+GLS2) -> GRIN1+GRIN2A (ligand-receptor)
Glutamate (made or released through SLC1A1+GLS2) -> GRIN1+GRIN2B (ligand-receptor)
Glutamate (made or released through SLC1A1+GLS2) -> GRIN1+GRIN2C (ligand-receptor)
Glutamate (made or released through SLC1A1+GLS2) -> GRIN1+GRIN2D (ligand-receptor)
Glutamate (made or released through SLC1A1+GLS2) -> GRM8 (ligand-receptor)
Glutamate (made or released through SLC1A1+GLS2) -> GRM6 (ligand-receptor)
Glutamate (made or released through SLC1A1+GLS2) -> GRIK1 (ligand-receptor)
Glutamate (made or released through SLC1A1+GLS2) -> GRM5 (ligand-receptor)
Glutamate (made or released through SLC1A1+GLS2) -> GRIA1 (ligand-receptor)
Glutamate (made or released through SLC1A1+GLS2) -> GRIA2 (ligand-receptor)
Glutamate (made or released through SLC1A1+GLS2) -> GRIA3 (ligand-receptor)
Glutamate (made or released through SLC1A1+GLS2) -> GRIA4 (ligand-receptor)
Glutamate (made or released through SLC1A1+GLS2) -> GRIK2 (ligand-receptor)
Glutamate (made or released through SLC1A1+GLS2) -> GRIK3 (ligand-receptor)
Glutamate (made or released through SLC1A1+GLS2) -> GRM1 (ligand-receptor)
Glutamate (made or released through SLC1A1+GLS2) -> GRM2 (ligand-receptor)
Glutamate (made or released through SLC1A1+GLS2) -> GRM7 (ligand-receptor)
Glutamate (made or released through SLC1A1+GLS2) -> GRM3 (ligand-receptor)
Glutamate (made or released through SLC1A1+GLS2) -> GRM4 (ligand-receptor)
Glutamate (made or released through SLC1A2+GLS2) -> GRIK1+GRIK4 (ligand-receptor)
Glutamate (made or released through SLC1A2+GLS2) -> GRIK1+GRIK5 (ligand-receptor)
Glutamate (made or released through SLC1A2+GLS2) -> GRIK2+GRIK4 (ligand-receptor)
Glutamate (made or released through SLC1A2+GLS2) -> GRIK2+GRIK5 (ligand-receptor)
Glutamate (made or released through SLC1A2+GLS2) -> GRIK3+GRIK4 (ligand-receptor)
Glutamate (made or released through SLC1A2+GLS2) -> GRIK3+GRIK5 (ligand-receptor)
Glutamate (made or released through SLC1A2+GLS2) -> GRIN1+GRIN2A (ligand-receptor)
Glutamate (made or released through SLC1A2+GLS2) -> GRIN1+GRIN2B (ligand-receptor)
Glutamate (made or released through SLC1A2+GLS2) -> GRIN1+GRIN2C (ligand-receptor)
Glutamate (made or released through SLC1A2+GLS2) -> GRIN1+GRIN2D (ligand-receptor)
Glutamate (made or released through SLC1A2+GLS2) -> GRM8 (ligand-receptor)
Glutamate (made or released through SLC1A2+GLS2) -> GRM6 (ligand-receptor)
Glutamate (made or released through SLC1A2+GLS2) -> GRIK1 (ligand-receptor)
Glutamate (made or released through SLC1A2+GLS2) -> GRM5 (ligand-receptor)
Glutamate (made or released through SLC1A2+GLS2) -> GRIA1 (ligand-receptor)
Glutamate (made or released through SLC1A2+GLS2) -> GRIA2 (ligand-receptor)
Glutamate (made or released through SLC1A2+GLS2) -> GRIA3 (ligand-receptor)
Glutamate (made or released through SLC1A2+GLS2) -> GRIA4 (ligand-receptor)
Glutamate (made or released through SLC1A2+GLS2) -> GRIK2 (ligand-receptor)
Glutamate (made or released through SLC1A2+GLS2) -> GRIK3 (ligand-receptor)
Glutamate (made or released through SLC1A2+GLS2) -> GRM1 (ligand-receptor)
Glutamate (made or released through SLC1A2+GLS2) -> GRM2 (ligand-receptor)
Glutamate (made or released through SLC1A2+GLS2) -> GRM7 (ligand-receptor)
Glutamate (made or released through SLC1A2+GLS2) -> GRM3 (ligand-receptor)
Glutamate (made or released through SLC1A2+GLS2) -> GRM4 (ligand-receptor)
Glutamate (made or released through SLC1A3+GLS2) -> GRIK1+GRIK4 (ligand-receptor)
Glutamate (made or released through SLC1A3+GLS2) -> GRIK1+GRIK5 (ligand-receptor)
Glutamate (made or released through SLC1A3+GLS2) -> GRIK2+GRIK4 (ligand-receptor)
Glutamate (made or released through SLC1A3+GLS2) -> GRIK2+GRIK5 (ligand-receptor)
Glutamate (made or released through SLC1A3+GLS2) -> GRIK3+GRIK4 (ligand-receptor)
Glutamate (made or released through SLC1A3+GLS2) -> GRIK3+GRIK5 (ligand-receptor)
Glutamate (made or released through SLC1A3+GLS2) -> GRIN1+GRIN2A (ligand-receptor)
Glutamate (made or released through SLC1A3+GLS2) -> GRIN1+GRIN2B (ligand-receptor)
Glutamate (made or released through SLC1A3+GLS2) -> GRIN1+GRIN2C (ligand-receptor)
Glutamate (made or released through SLC1A3+GLS2) -> GRIN1+GRIN2D (ligand-receptor)
Glutamate (made or released through SLC1A3+GLS2) -> GRM8 (ligand-receptor)
Glutamate (made or released through SLC1A3+GLS2) -> GRM6 (ligand-receptor)
Glutamate (made or released through SLC1A3+GLS2) -> GRIK1 (ligand-receptor)
Glutamate (made or released through SLC1A3+GLS2) -> GRM5 (ligand-receptor)
Glutamate (made or released through SLC1A3+GLS2) -> GRIA1 (ligand-receptor)
Glutamate (made or released through SLC1A3+GLS2) -> GRIA2 (ligand-receptor)
Glutamate (made or released through SLC1A3+GLS2) -> GRIA3 (ligand-receptor)
Glutamate (made or released through SLC1A3+GLS2) -> GRIA4 (ligand-receptor)
Glutamate (made or released through SLC1A3+GLS2) -> GRIK2 (ligand-receptor)
Glutamate (made or released through SLC1A3+GLS2) -> GRIK3 (ligand-receptor)
Glutamate (made or released through SLC1A3+GLS2) -> GRM1 (ligand-receptor)
Glutamate (made or released through SLC1A3+GLS2) -> GRM2 (ligand-receptor)
Glutamate (made or released through SLC1A3+GLS2) -> GRM7 (ligand-receptor)
Glutamate (made or released through SLC1A3+GLS2) -> GRM3 (ligand-receptor)
Glutamate (made or released through SLC1A3+GLS2) -> GRM4 (ligand-receptor)
Glutamate (made or released through SLC1A6+GLS2) -> GRIK1+GRIK4 (ligand-receptor)
Glutamate (made or released through SLC1A6+GLS2) -> GRIK1+GRIK5 (ligand-receptor)
Glutamate (made or released through SLC1A6+GLS2) -> GRIK2+GRIK4 (ligand-receptor)
Glutamate (made or released through SLC1A6+GLS2) -> GRIK2+GRIK5 (ligand-receptor)
Glutamate (made or released through SLC1A6+GLS2) -> GRIK3+GRIK4 (ligand-receptor)
Glutamate (made or released through SLC1A6+GLS2) -> GRIK3+GRIK5 (ligand-receptor)
Glutamate (made or released through SLC1A6+GLS2) -> GRIN1+GRIN2A (ligand-receptor)
Glutamate (made or released through SLC1A6+GLS2) -> GRIN1+GRIN2B (ligand-receptor)
Glutamate (made or released through SLC1A6+GLS2) -> GRIN1+GRIN2C (ligand-receptor)
Glutamate (made or released through SLC1A6+GLS2) -> GRIN1+GRIN2D (ligand-receptor)
Glutamate (made or released through SLC1A6+GLS2) -> GRM8 (ligand-receptor)
Glutamate (made or released through SLC1A6+GLS2) -> GRM6 (ligand-receptor)
Glutamate (made or released through SLC1A6+GLS2) -> GRIK1 (ligand-receptor)
Glutamate (made or released through SLC1A6+GLS2) -> GRM5 (ligand-receptor)
Glutamate (made or released through SLC1A6+GLS2) -> GRIA1 (ligand-receptor)
Glutamate (made or released through SLC1A6+GLS2) -> GRIA2 (ligand-receptor)
Glutamate (made or released through SLC1A6+GLS2) -> GRIA3 (ligand-receptor)
Glutamate (made or released through SLC1A6+GLS2) -> GRIA4 (ligand-receptor)
Glutamate (made or released through SLC1A6+GLS2) -> GRIK2 (ligand-receptor)
Glutamate (made or released through SLC1A6+GLS2) -> GRIK3 (ligand-receptor)
Glutamate (made or released through SLC1A6+GLS2) -> GRM1 (ligand-receptor)
Glutamate (made or released through SLC1A6+GLS2) -> GRM2 (ligand-receptor)
Glutamate (made or released through SLC1A6+GLS2) -> GRM7 (ligand-receptor)
Glutamate (made or released through SLC1A6+GLS2) -> GRM3 (ligand-receptor)
Glutamate (made or released through SLC1A6+GLS2) -> GRM4 (ligand-receptor)
Glutamate (made or released through SLC1A7+GLS2) -> GRIK1+GRIK4 (ligand-receptor)
Glutamate (made or released through SLC1A7+GLS2) -> GRIK1+GRIK5 (ligand-receptor)
Glutamate (made or released through SLC1A7+GLS2) -> GRIK2+GRIK4 (ligand-receptor)
Glutamate (made or released through SLC1A7+GLS2) -> GRIK2+GRIK5 (ligand-receptor)
Glutamate (made or released through SLC1A7+GLS2) -> GRIK3+GRIK4 (ligand-receptor)
Glutamate (made or released through SLC1A7+GLS2) -> GRIK3+GRIK5 (ligand-receptor)
Glutamate (made or released through SLC1A7+GLS2) -> GRIN1+GRIN2A (ligand-receptor)
Glutamate (made or released through SLC1A7+GLS2) -> GRIN1+GRIN2B (ligand-receptor)
Glutamate (made or released through SLC1A7+GLS2) -> GRIN1+GRIN2C (ligand-receptor)
Glutamate (made or released through SLC1A7+GLS2) -> GRIN1+GRIN2D (ligand-receptor)
Glutamate (made or released through SLC1A7+GLS2) -> GRM8 (ligand-receptor)
Glutamate (made or released through SLC1A7+GLS2) -> GRM6 (ligand-receptor)
Glutamate (made or released through SLC1A7+GLS2) -> GRIK1 (ligand-receptor)
Glutamate (made or released through SLC1A7+GLS2) -> GRM5 (ligand-receptor)
Glutamate (made or released through SLC1A7+GLS2) -> GRIA1 (ligand-receptor)
Glutamate (made or released through SLC1A7+GLS2) -> GRIA2 (ligand-receptor)
Glutamate (made or released through SLC1A7+GLS2) -> GRIA3 (ligand-receptor)
Glutamate (made or released through SLC1A7+GLS2) -> GRIA4 (ligand-receptor)
Glutamate (made or released through SLC1A7+GLS2) -> GRIK2 (ligand-receptor)
Glutamate (made or released through SLC1A7+GLS2) -> GRIK3 (ligand-receptor)
Glutamate (made or released through SLC1A7+GLS2) -> GRM1 (ligand-receptor)
Glutamate (made or released through SLC1A7+GLS2) -> GRM2 (ligand-receptor)
Glutamate (made or released through SLC1A7+GLS2) -> GRM7 (ligand-receptor)
Glutamate (made or released through SLC1A7+GLS2) -> GRM3 (ligand-receptor)

Ligand-side genes: GLS (Glutaminase kidney isoform, mitochondrial); GLS2 (Glutaminase liver isoform, mitochondrial); SLC17A6 (Vesicular glutamate transporter 2); SLC17A7 (Vesicular glutamate transporter 1); SLC17A8 (Vesicular glutamate transporter 3); SLC1A1 (Excitatory amino acid transporter 3); SLC1A2 (Excitatory amino acid transporter 2); SLC1A3 (Excitatory amino acid transporter 1); SLC1A6 (Excitatory amino acid transporter 4); SLC1A7 (Excitatory amino acid transporter 5)
Receptor genes: GRIA1 (Glutamate receptor 1); GRIA2 (Glutamate receptor 2); GRIA3 (Glutamate receptor 3); GRIA4 (Glutamate receptor 4); GRIK1 (Glutamate receptor ionotropic, kainate 1); GRIK2 (Glutamate receptor ionotropic, kainate 2); GRIK3 (Glutamate receptor ionotropic, kainate 3); GRIK4 (Glutamate receptor ionotropic, kainate 4); GRIK5 (Glutamate receptor ionotropic, kainate 5); GRIN1 (Glutamate receptor ionotropic, NMDA 1); GRIN2A (Glutamate receptor ionotropic, NMDA 2A); GRIN2B (Glutamate receptor ionotropic, NMDA 2B); GRIN2C (Glutamate receptor ionotropic, NMDA 2C); GRIN2D (Glutamate receptor ionotropic, NMDA 2D); GRM1 (Metabotropic glutamate receptor 1); GRM2 (Metabotropic glutamate receptor 2); GRM3 (Metabotropic glutamate receptor 3); GRM4 (Metabotropic glutamate receptor 4); GRM5 (Metabotropic glutamate receptor 5); GRM6 (Metabotropic glutamate receptor 6); GRM7 (Metabotropic glutamate receptor 7); GRM8 (Metabotropic glutamate receptor 8)